Chorismate biosynthesis in Maricaulis maris (strain MCS10) (Caulobacter maris)

Class: Metabolic intermediate biosynthesis

Sub-pathway: chorismate from D-erythrose 4-phosphate and phosphoenolpyruvate
Step 3 of 7: 3-dehydroquinate dehydratase, gene aroQ (Mmar10_1267), UniProt Q0AQ78, EC 4.2.1.10
  3-dehydroquinate = 3-dehydroshikimate + H2O [RHEA:21096]
  Evidence for the pathway: by sequence model
Step 4 of 7: Shikimate dehydrogenase (NADP(+)), gene aroE (Mmar10_2976), UniProt Q0AKD6, EC 1.1.1.25
  shikimate + NADP(+) = 3-dehydroshikimate + NADPH + H(+) [RHEA:17737]
  Evidence for the pathway: by sequence model
Step 6 of 7: 3-phosphoshikimate 1-carboxyvinyltransferase, gene aroA (Mmar10_0100), UniProt Q0ATJ1, EC 2.5.1.19
  3-phosphoshikimate + phosphoenolpyruvate => 5-O-(1-carboxyvinyl)-3-phosphoshikimate + phosphate [RHEA:21256]
  Location: Cytoplasm
  Function: Catalyzes the transfer of the enolpyruvyl moiety of phosphoenolpyruvate (PEP) to the 5-hydroxyl of shikimate-3-phosphate (S3P) to produce enolpyruvyl shikimate-3-phosphate and inorganic phosphate.
  Evidence for the pathway: by sequence model
Step 7 of 7: Chorismate synthase, gene aroC (Mmar10_0855), UniProt Q0ARD9, EC 4.2.3.5
  5-O-(1-carboxyvinyl)-3-phosphoshikimate = chorismate + phosphate [RHEA:21020]
  Cofactors: FMNH2
  Function: Catalyzes the anti-1,4-elimination of the C-3 phosphate and the C-6 proR hydrogen from 5-enolpyruvylshikimate-3-phosphate (EPSP) to yield chorismate, which is the branch point compound that serves as the starting substrate for the three terminal pathways of aromatic amino acid biosynthesis. This reaction introduces a second double bond into the aromatic ring system.
  Evidence for the pathway: by sequence model
